Pathway figure: SIAH and the RAS signaling pathway
Paper: A New Strategy to Control and Eradicate “Undruggable” Oncogenic K-RAS-Driven Pancreatic Cancer: Molecular Insights and Core Principles Learned from Developmental and Evolutionary Biology. Robert E. Van Sciver, et al. Cancers (Basel). 2018 May;10(5):142. PMC5977115, Figure 1

Caption: SIAH is the most downstream signaling gatekeeper and a key signaling bottleneck in the RAS signaling pathway. This schematic illustration highlights the critical role of SIAH, a key signaling bottleneck and the most downstream signaling gatekeeper, whose function is indispensable for proper RAS signal transduction. Oncogenic K-RAS pathway activation is known to exhibit immense signaling plasticity, heterogeneity, complexity, and spatio–temporal context- dependence in vitro and in vivo. A systemic view of the multifaceted RAS signaling network activation is depicted as an elastic signaling “funnel” that is highly flexible, adaptive, and constantly changing, and rapidly evolving. This signaling funnel depicts the dynamic regulation of a multitude of compensatory pathway activation, cross talk, signaling bifurcation, feed-forward and/or feedback control mechanisms that are commonly observed in response to oncogenic K-RAS pathway activation in a cancer cell signaling network. As active RAS signals propagate down the EGFR/RAS/RAF/MEK/ERK signal transduction cascade, SIAH constitutes the most downstream signaling hub. Its critical biological function is indispensable for controlling the active EGFR/RAS/RAF/MEK/ERK/ETS signaling output and readout in normal development as well as in K-RAS-driven oncogenesis. Supported by key insights and molecular principles gleaned from developmental, evolutionary and cancer biology, it is not surprising to find that mammalian SIAH serves as an important signaling gatekeeper and critical signaling bottleneck in the oncogenic K-RAS signaling pathway in human cancers. As such, SIAH is a major PDAC tumor vulnerability that is ideally positioned to become a next-generation viable and logical anti-K-RAS drug target in oncogenic K-RAS-driven human cancers.
